THAP4 (THAP domain containing 4)
Signalling relations curated in SPIKE. Organism: Homo sapiens.

- Upstream: ATM regulates (effect not stated) THAP4 by phosphorylation [Matsuoka 2007, PMID 17525332]
- Interacts with: MOB4 (IP) [PMID 16169070]; ADRM1 (IP) [PMID 16713569]